LAS1L: innate immunity interactions
Curated in InnateDB. Organism: Homo sapiens.

RNF2 interacts with LAS1L (physical association). anti bait coimmunoprecipitation, epithelial cell, prostate gland, PMID 24457600; affinity chromatography technology, PMID 24457600